Lambda-Cythalothrin: biotransformation pathway (enviPath, EAWAG-SOIL)

14CO2 was a major metabolism product in all soils in both the cyclopropyl- and phenoxy-label test systems. In addition to mineralisation, a large proportion of the applied radioactivity was associated with the soil organic matter. Dissipation of lambda-cyhalothrin in all soils was rapid, with the parent compound representing an average of 28.3% (18 Acres), 16.0% (Nebraska), 1.6% (Gartenacker) and 9.7% (Marsillargues) of the applied radioactivity after 120 days. Cleavage of the parent ester was a predominant route of degradation yielding the carboxylic acid compound Ia and compound V, which were ultimately mineralised to carbon dioxide. Compound XV, formed by hydroxylation of the parent compound, was the only metabolite which exceeded 5% AR (7.7 and 5.8% AR after 14 and 30 days, respectively). Unknown C from the cyclopropyl label was shown to be the same as unknown B from the phenoxy label, by overlapping TLC analysis of extracts from both labels and it was therefore referred to as unknown Z. Efforts (LC-MS and GC-MS of isolated compound Z, and LC-MS analysis against reference standard R175664) failed to identify this metabolite. Unknown Z was observed as max 5.1% AR (mean, day 30, 18 Acres), and in all soils the amounts of unknown Z decreased towards the end of incubation. For compound Ia, no kinetic evaluation was provided in the study because the measured levels were too low to obtain acceptable kinetic fits. Some hydrolytic conversion of the cis-B-diastereoisomer lambda-cyhalotrin to the cis-A diastereoisomer was observed in neutral and alkaline soils. The conversion occurred to a large degree immediately after application. Summarizing the results of the normal phase HPLC analysis, the applicant showed that the most prevalent shift was observed in the alkaline Marsillargues soil (pH 7.8), in which the cis-A pair accounted for 31% total cis-cyhalothrin at the start of the incubation and increased to 37% at 30 days after application. In the neutral Gartenacker soil (pH 7.2), an immediate minor shift to the cis-A pair (6% total cyhalothrin) was observed which was still observable with 4% 30 days after application. During incubation, a shift in the ratio of the cis-B enantiomers from a 1:1 ratio towards about 28 - 35% 1R,cis,ZS’- enantiomer (􀈖-cyhalothrin) at approximately DT75 was observed; the authors attributed this shift to preferential metabolism.